Pathway figure: Dopamine D1 receptor signaling pathways
Paper: Dopamine D1 Receptor in Cancer. Paweł Sobczuk, et al. Cancers (Basel). 2020 Nov;12(11):3232. PMC7693420, F1
Text mining of the figure suggests these Mus musculus genes: gp, ac, ras, Pdk1, Ctnnb1, H3

Caption: Dopamine D1 receptor signaling pathways. Dopamine D1 receptor exerts its function in both GPCR-mediated and GPCR-independent pathways. GPCR-mediated pathways include (1) the cAMP/PKA pathway, (2) the activation of phospholipase C, and (3) the ERK signaling pathway. Apart from the above, dopamine D1 receptor can activate Akt-GSK3 cascade via receptor tyrosine kinase. Nuclear responders of dopamine D1 receptor cellular pathways include, among others, the modulation of histone H3 and CREB activity. AC—adenylate cyclase, Akt—protein kinase B, CAMK—Ca2+/calmodulin-dependent protein kinase, cAMP—cyclic adenosine monophosphate, CREB—cAMP-response element-binding protein, D1R—dopamine D1 receptor, DA—diacylglycerol, DARPP-32—dopamine- and cAMP-regulated neuronal phosphoprotein, ERK1/2—extracellular signal-regulated kinase ½, Gq, Gs, Gβγ—subunits of G protein, GRF1—guanine nucleotide-releasing factor 1, GSK3—glycogen synthase kinase 3, IP3—inositol triphosphate, MEK—mitogen-activated protein kinase, MSK—mitogen- and stress-activated kinase 1, NR1/NR2B—NMDA receptor subunits, PDEs—phosphodiesterase family, PDK1—phosphatidyl-dependent kinase 1, PI3K—phosphoinositide 3-kinase, PKA—protein kinase A, PLC—phospholipase C, PP-1—protein phosphatase-1, RTK—receptor tyrosine kinase, SFK—Src family kinase.
